Patterns in evolutionary origins of heme, chlorophyll a and isopentenyl diphosphate biosynthetic pathways suggest non-photosynthetic periods prior to plastid replacements in dinoflagellates
Patterns in evolutionary origins of heme, chlorophyll a and isopentenyl diphosphate biosynthetic pathways suggest non-photosynthetic periods prior to plastid replacements in dinoflagellates. Eriko Matsuo, et al. PeerJ. 2018;6:e5345. PMC6078071, F1

C5 pathway for the heme biosynthesis is shaded in yellow. In this study, we regard the steps converting protoporphyrin IX to Chl a as the “Chl a biosynthetic pathway,” and shaded in green. The non-mevalonate pathway is shaded in blue. The first two pathways belong to “Porphyrin and chlorophyll metabolism” (map00860), while the third pathway belongs to “Terpenoid backbone biosynthesis” (map00900) in Kyoto Encyclopedia of Genes and Genomes pathway (KEGG pathway, http://www.genome.jp/kegg/pathway.html). Enzymes involved in the three pathways, as well as their gene names and corresponding KOIDs, are shown in red.
